Class: enzyme

Ligands:
Approved drug: orlistat (inhibitor, inhibition; pKi 6.6; human; PMID 21726077)
Approved drug: orlistat (inhibitor, inhibition; pIC50 5.9; human; PMID 18710210)
GSK2194069 (inhibitor, inhibition, selective; pIC50 8.1; human; PMID 25086508)
denifanstat (inhibitor, inhibition; pIC50 7.3; human)

Target: fatty acid synthase
Family: Acyltransferases
Genes: human FASN; mouse Fasn; rat Fasn